MNXR179907: R_Glyceroltrioleate_synthesis_c

Reaction: 1,2,3-tri-(9Z-octadecenoyl)-glycerol (MNXM1107758) + 3 H2O (WATER) = (9Z)-octadecenoate (MNXM1364393) + glycerol (MNXM89612)
Not balanced or not checked.

The same reaction in each source database:
- ModelSEED rxn31590 (R_Glyceroltrioleate_synthesis_c): Glycerol + Oleate = 3 H2O + Glycerol trioleate
